Glycosylphosphatidylinositol-anchor biosynthesis in Neurospora crassa (strain ATCC 24698 / 74-OR23-1A / CBS 708.71 / DSM 1257 / FGSC 987)

Class: Glycolipid biosynthesis

Member: GPI mannosyltransferase 1, gene gim-1, UniProt Q7S4Z3, EC 2.4.1.-
  Location: Endoplasmic reticulum membrane; Multi-pass membrane protein
  Function: Mannosyltransferase involved in glycosylphosphatidylinositol-anchor biosynthesis. Transfers the first alpha-1,4-mannose to GlcN-acyl-PI during GPI precursor assembly. Required for cell wall integrity (By similarity).
Member: Glycosylphosphatidylinositol anchor biosynthesis protein 11, gene gpi-11, UniProt Q871U9
  Location: Endoplasmic reticulum membrane; Multi-pass membrane protein
  Function: Acts in the GPI biosynthetic pathway between GlcNAc-PI synthesis and GPI transfer to protein.
Member: GPI-anchored wall transfer protein 1, gene gwt1, UniProt Q7SCL1, EC 2.3.-.-
  Location: Endoplasmic reticulum membrane; Multi-pass membrane protein
  Function: Probable acetyltransferase, which acetylates the inositol ring of phosphatidylinositol during biosynthesis of GPI-anchor.
Member: GPI ethanolamine phosphate transferase 1, gene mcd-4, UniProt Q7SAP1, EC 2.-.-.-
  Location: Endoplasmic reticulum membrane; Multi-pass membrane protein
  Function: Ethanolamine phosphate transferase involved in glycosylphosphatidylinositol-anchor biosynthesis. Transfers ethanolamine phosphate to the first alpha-1,4-linked mannose of the glycosylphosphatidylinositol precursor of GPI-anchor (By similarity).
Member: Protein pbn1, gene pbn1, UniProt Q7RYM7
  Location: Endoplasmic reticulum membrane; Single-pass type III membrane protein
  Function: Required for proper folding and/or the stability of a subset of proteins in the endoplasmic reticulum. Component of glycosylphosphatidylinositol-mannosyltransferase 1 which transfers the first of the 4 mannoses in the GPI-anchor precursors during GPI-anchor biosynthesis. Probably acts by stabilizing the mannosyltransferase gim-1/gpi14 (By similarity).
